Bilirubin-glucuronoside (cpd02141) in ModelSEED biochemistry

formula C39H42N4O12, charge -2, mass 758.0; SMILES C=CC1=C(C)/C(=C/c2[nH]c(Cc3[nH]c(/C=C4\NC(=O)C(C)=C4C=C)c(C)c3CCC(=O)[O-])c(CCC(=O)O[C@@H]3[C@@H](O)[C@H](O)O[C@H](C(=O)[O-])[C@H]3O)c2C)NC1=O; InChIKey AUAPFMDMEQONFY-BSQFLWIKSA-L

Synonyms: Bilirubin monoglucuronide; C12-beta-glucuronosyl-bilirubin-IX alpha; bilirubin glucuronoside (C12 isomer); bilirubin monoglucuronide; bilirubin monoglucuronide (C12 isomer)

KEGG C03374; MetaCyc BILIRUBIN-GLUCURONOSIDE; BiGG bilglcur

Formed in:
- UDPglucuronate + Bilirubin <=> UDP + Bilirubin-glucuronoside (rxn43079)
Consumed in:
- 2 Bilirubin-glucuronoside <=> Bilirubin + Bilirubin-bisglucuronoside (rxn00045, EC 2.4.1.95)
- UDPglucuronate + Bilirubin-glucuronoside <=> UDP + Bilirubin-bisglucuronoside (rxn46706)